Cathepsins in macrophage functions during bacterial infection
Cathepsins in Bacteria-Macrophage Interaction: Defenders or Victims of Circumstance?. Lidia Szulc-Dąbrowska, et al. Front Cell Infect Microbiol. 2020;10:601072. PMC7746538, F2

The role of cathepsins in macrophage functions during bacterial infection. (A) During phagocytosis of bacteria, the early phagosome quickly develops due to fusion with early endosomes. The early phagosome contains the following markers: early endosome antigen 1 (EEA1), small GTPase Rab5, vacuolar protein-sorting 34 (VPS34) and V-ATPase, the latter which ensures a slightly acidic pH. (B) The late phagosome is more acidic and contains Rab7, lysosomal-associated membrane proteins (LAMPs) as well as cathepsins. Some cathepsins are already active, whereas others [e.g., cathepsin D (Cts D)] are present as procathepsins. (C) Following fusion of late endosome with lysosome, the phagolysosome with acidic pH is formed. The phagolysosome contains NADPH oxidase responsible for generation of reactive oxygen species (ROS), and many active cathepsins, including Cts B, D, L, and S and other enzymes with proteolytic or lipolytic activities. In this compartment, cathepsins participate in direct killing of bacteria, which are degraded into peptides. (D) Major histocompatibility complex (MHC) class II molecules are transported from the ER via Golgi complex to a specialized acidic compartment called MHC class II compartment (MIIC). During MHC II trafficking, the invariant chain (Ii) is cleaved by cathepsins (e.g., S, L, and F) leaving CLIP fragment in the MHC peptide binding cleft. In the MIIC, the MHC class II-associated invariant chain peptide (CLIP) is released and MHC II molecules can finally bind bacterial peptide, travel to the cell surface and present it to T cells. (E) Cts B, D and L may participate in skewing the T helper (Th)1/Th2 immune response. (F) Cathepsins, including Cts K, L and S participate in processing of endolysosomal Toll-like receptors (TLRs) and formation of their functional variants, capable of binding ligands. After activation of TIR domain-containing adaptor protein-inducing interferon (IFN) β (TRIF) and myeloid differentiation factor 88(MyD88), the activation signal is transmitted leading to gene transcription and the synthesis of type I IFNs or proinflammatory cytokines occurs. (G) Cts X cleaves β2 subunit of the Mac-1 integrin receptor, enhancing phagocytosis and fibrinogen binding. (H) During autophagy, cathepsins participate in degradation of autophagic material within the autolysosome (formed after fusion of autophagosome with lysosome), therefore providing bacterial peptides for MHC II antigen presentation pathway. (I) Due to lysosomal membrane permeabilization (LMP), lysosomal enzymes, including cathepsins, may leak into the cytosol. (J) Within the cytosol cathepsins (e.g., Cts B) may participate in NLR family pyrin domain containing 3 (NLRP3) inflammasome generation leading to activation of caspase 1, which eventually converts inactive pro-interleukin (IL)-1β into active IL-1β. (K) Cytosolic Cts D enhances apoptosis by promoting degradation of myeloid cell leukemia factor 1 (Mcl-1) via increased Mule-mediated ubiquitination. (L) Cts B and S may promote pyroptosis by cleavage of Rip1 kinase. RNA-IC, RNA immune complex; CpG ODN, CpG oligodeoxynucleotide; TCR, T cell receptor; FcR, Fc receptor; LC3, microtubule‐associated protein 1 light chain 3.

Possible Homo sapiens genes, matched automatically to the figure's text: TLR3, CTSK, CTSL, CTSB, CTSD, MYD88, IRF3, EEA1, CTSS, 107966124, LAMP2, LAMP1, NLRP3
